# HTLV-1 Tax to p21-cell cycle G1/S
KEGG network element N00498, Homo sapiens
Type: Pathogen

Definition:
TAX -| CDKN1A -| (CDK2+CCNE) -> RB1 // E2F

Steps:
1. TAX (tax) inhibits CDKN1A.
2. CDKN1A inhibits (CDK2+CCNE) (CDK2+(CCNE1, CCNE2)).
3. (CDK2+CCNE) acts upstream of RB1.
4. RB1 has lost its interaction with E2F (E2F1, E2F2, E2F3).

Perturbants:
* K21857 (TAX)  tax; HTLV protein Tax-1

Genes:
* CDKN1A; cyclin dependent kinase inhibitor 1A (GeneID 1026)
* CDK2; cyclin dependent kinase 2 (GeneID 1017)
* CCNE1; cyclin E1 (GeneID 898)
* CCNE2; cyclin E2 (GeneID 9134)
* RB1; RB transcriptional corepressor 1 (GeneID 5925)
* E2F1; E2F transcription factor 1 (GeneID 1869)
* E2F2; E2F transcription factor 2 (GeneID 1870)
* E2F3; E2F transcription factor 3 (GeneID 1871)

Network maps:
* Human T-cell leukemia virus 1 (HTLV-1) (nt06160)

Pathways:
* Human T-cell leukemia virus 1 infection (hsa05166)

Diseases:
* Adult T-cell leukemia (H00009)

References:
* Grassmann R et al. Molecular mechanisms of cellular transformation by HTLV-1 Tax. Oncogene 24:5976-85 (2005) doi:10.1038/sj.onc.1208978
* Hasui K et al. Development of ultra-super sensitive immunohistochemistry and its application to the etiological study of adult T-cell leukemia/lymphoma. Acta Histochem Cytochem 45:83-106 (2012) doi:10.1267/ahc.11034
